Pathway: chorismate biosynthesis
Organism: Sclerotinia sclerotiorum (White mold) (Whetzelinia sclerotiorum)

Class: Metabolic intermediate biosynthesis

Sub-pathway: chorismate from D-erythrose 4-phosphate and phosphoenolpyruvate
Step 2 of 7: Pentafunctional AROM polypeptide, UniProt Q5XNP0, EC 4.2.3.4, 2.5.1.19, 2.7.1.71, 4.2.1.10, 1.1.1.25
  7-phospho-2-dehydro-3-deoxy-D-arabino-heptonate = 3-dehydroquinate + phosphate [RHEA:21968]
  3-dehydroquinate = 3-dehydroshikimate + H2O [RHEA:21096]
  shikimate + NADP(+) = 3-dehydroshikimate + NADPH + H(+) [RHEA:17737]
  shikimate + ATP = 3-phosphoshikimate + ADP + H(+) [RHEA:13121]
  3-phosphoshikimate + phosphoenolpyruvate = 5-O-(1-carboxyvinyl)-3-phosphoshikimate + phosphate [RHEA:21256]
  Cofactors: Zn(2+)
  Location: Cytoplasm
  Evidence for the pathway: by sequence model
Step 3 of 7: Pentafunctional AROM polypeptide, UniProt Q5XNP0, EC 4.2.3.4, 2.5.1.19, 2.7.1.71, 4.2.1.10, 1.1.1.25
  7-phospho-2-dehydro-3-deoxy-D-arabino-heptonate = 3-dehydroquinate + phosphate [RHEA:21968]
  3-dehydroquinate = 3-dehydroshikimate + H2O [RHEA:21096]
  shikimate + NADP(+) = 3-dehydroshikimate + NADPH + H(+) [RHEA:17737]
  shikimate + ATP = 3-phosphoshikimate + ADP + H(+) [RHEA:13121]
  3-phosphoshikimate + phosphoenolpyruvate = 5-O-(1-carboxyvinyl)-3-phosphoshikimate + phosphate [RHEA:21256]
  Cofactors: Zn(2+)
  Location: Cytoplasm
  Evidence for the pathway: by sequence model
Step 4 of 7: Pentafunctional AROM polypeptide, UniProt Q5XNP0, EC 4.2.3.4, 2.5.1.19, 2.7.1.71, 4.2.1.10, 1.1.1.25
  7-phospho-2-dehydro-3-deoxy-D-arabino-heptonate = 3-dehydroquinate + phosphate [RHEA:21968]
  3-dehydroquinate = 3-dehydroshikimate + H2O [RHEA:21096]
  shikimate + NADP(+) = 3-dehydroshikimate + NADPH + H(+) [RHEA:17737]
  shikimate + ATP = 3-phosphoshikimate + ADP + H(+) [RHEA:13121]
  3-phosphoshikimate + phosphoenolpyruvate = 5-O-(1-carboxyvinyl)-3-phosphoshikimate + phosphate [RHEA:21256]
  Cofactors: Zn(2+)
  Location: Cytoplasm
  Evidence for the pathway: by sequence model
Step 5 of 7: Pentafunctional AROM polypeptide, UniProt Q5XNP0, EC 4.2.3.4, 2.5.1.19, 2.7.1.71, 4.2.1.10, 1.1.1.25
  7-phospho-2-dehydro-3-deoxy-D-arabino-heptonate = 3-dehydroquinate + phosphate [RHEA:21968]
  3-dehydroquinate = 3-dehydroshikimate + H2O [RHEA:21096]
  shikimate + NADP(+) = 3-dehydroshikimate + NADPH + H(+) [RHEA:17737]
  shikimate + ATP = 3-phosphoshikimate + ADP + H(+) [RHEA:13121]
  3-phosphoshikimate + phosphoenolpyruvate = 5-O-(1-carboxyvinyl)-3-phosphoshikimate + phosphate [RHEA:21256]
  Cofactors: Zn(2+)
  Location: Cytoplasm
  Evidence for the pathway: by sequence model
Step 6 of 7: Pentafunctional AROM polypeptide, UniProt Q5XNP0, EC 4.2.3.4, 2.5.1.19, 2.7.1.71, 4.2.1.10, 1.1.1.25
  7-phospho-2-dehydro-3-deoxy-D-arabino-heptonate = 3-dehydroquinate + phosphate [RHEA:21968]
  3-dehydroquinate = 3-dehydroshikimate + H2O [RHEA:21096]
  shikimate + NADP(+) = 3-dehydroshikimate + NADPH + H(+) [RHEA:17737]
  shikimate + ATP = 3-phosphoshikimate + ADP + H(+) [RHEA:13121]
  3-phosphoshikimate + phosphoenolpyruvate = 5-O-(1-carboxyvinyl)-3-phosphoshikimate + phosphate [RHEA:21256]
  Cofactors: Zn(2+)
  Location: Cytoplasm
  Evidence for the pathway: by sequence model
